# Spiperone (JAN/USAN)
KEGG drug D01051
Also called: Spiropitan (TN)

## Properties
  Formula: C23H26FN3O2
  Exact mass: 395.2009
  Mol weight: 395.47

## Efficacy
  Antipsychotic, Dopamine D2 receptor antagonist

## Targets
  DRD2

## Pathways of the targets
  Neuroactive ligand-receptor interaction (hsa04080)
  Dopaminergic synapse (hsa04728)

## Class
  Neuropsychiatric agent
  DG01478  Dopamine antagonist
  DG01474  Dopamine D2-receptor antagonist
  DG03200  Antipsychotic agent
  DG01940  Butyrophenone derivative

## Classification
  Therapeutic category of drugs in Japan > 1  Agents affecting nervous system and sensory organs > 11  Agents affecting central nervous system > 117  Psychotropics > 1179  Others
  Drug groups > Neuropsychiatric agent > DG01478  Dopamine antagonist > DG01474  Dopamine D2-receptor antagonist
  Drug groups > Neuropsychiatric agent > DG03200  Antipsychotic agent > DG01940  Butyrophenone derivative
  Target-based classification of drugs > G Protein-coupled receptors > Rhodopsin family > Dopamine > DRD2

## Comment
  Butyrophenone derivative
  Therapeutic category: 1179
  Product: D01051<JP>

## Cross-references
  CAS: 749-02-0
  PubChem: 7848114
  ChEBI: 9233
  PDB-CCD: SIP[PDBj]
  LigandBox: D01051
  J-GLOBAL: J3.320K
